MNXR195747: hydrogen:ferricytochrome-c3 oxidoreductase

Reaction: H2 + 2 ferricytochrome c3 = 2 ferrocytochrome c3
Not balanced or not checked.
EC numbers: 1.12.2.1 (cytochrome-c3 hydrogenase)

The same reaction in each source database:
- KEGG R04015 (hydrogen:ferricytochrome-c3 oxidoreductase): 2 Ferricytochrome c3 + Hydrogen <=> 2 Ferrocytochrome c3 + 2 H+
- ModelSEED rxn43860: H2 + 2 Cytochromes-c3-Oxidized = 2 H+ + 2 Cytochromes-c3-Reduced
